Possible Homo sapiens genes, matched automatically to the figure's text: AIMP2, TGFB1, TGFB2, TGFB3, TGFBR2, TGFBR1, MAPK1, MAPK3, MAPK11, MAPK12, MAPK13, MAPK14, MAPK8, MAPK9, MAPK10, CRK, GRAP2, AHSA1, POLDIP2, SMAD3, BCR

Caption: An “integrator” role for Smad3 in the maintenance of chronic myelogenous leukemia (CML) stemness. Smad3 participates in nutrient-activated p38 mitogen-activated protein kinase (MAPK) signaling that supports CML stem cell self-renewal and in TGF-β signaling that supports CML stem cell quiescence. The nutrient-activated p38 MAPK pathway phosphorylates Ser208 in the Smad3 linker region. Activated TβRI kinase phosphorylates Smad3 at the carboxy-terminal two-serine residues, which then controls stem-cell quiescence. CML stem cells show Smad3 phosphorylation at Ser208 in the linker region and at the carboxy-terminal serines. Posttranslational modification of Smad3 therefore integrates two intracellular pathways to regulate the self-renewal capacity and resistance of CML stem cells to tyrosine kinase inhibitors. Because nutrient-activated p38 MAPK–Smad3 signaling does not occur in normal hematopoietic stem cells (HSCs), inhibitors targeting this nutrient pathway might provide clinical benefits for CML patients.
Paper: Regulation of Hematopoiesis and Hematological Disease by TGF-β Family Signaling Molecules. Kazuhito Naka, et al. Cold Spring Harb Perspect Biol. 2017 Sep;9(9):a027987. PMC5585852, F5
Pathway figure: An “integrator” role for Smad3 in the maintenance of chronic myelogenous leukemia (CML) stemness
